MNXR95744: Aldehyde dehydrogenase (indole-3-acetaldehyde, NAD)

Reaction: NADH (MNXM10) + 2 H(+) (MNXM1) + (indol-3-yl)acetate (MNXM383) = indole-3-acetaldehyde (MNXM518) + NAD(+) (MNXM8) + H2O (WATER)
Mass and charge balanced.
EC numbers: 1.2.1.3 (aldehyde dehydrogenase (NAD(+))); 1.2.1.5 (aldehyde dehydrogenase [NAD(P)(+)])

The same reaction in each source database:
- BiGG ALDD20x (Aldehyde dehydrogenase (indole-3-acetaldehyde, NAD)): 2 H+ + Nicotinamide adenine dinucleotide - reduced + Indole 3 acetate C10H8NO2 = H2O H2O + Nicotinamide adenine dinucleotide + Indole 3 acetaldehyde C10H9NO
- BiGG ALDD20xm (Aldehyde dehydrogenase indole 3 acetaldehyde NAD mitochondrial): 2 H+ + Indole 3 acetate C10H8NO2 + Nicotinamide adenine dinucleotide - reduced = H2O H2O + Indole 3 acetaldehyde C10H9NO + Nicotinamide adenine dinucleotide
- KEGG R02678 (indole-3-acetaldehyde:NAD+ oxidoreductase): Indole-3-acetaldehyde + NAD+ + H2O <=> Indole-3-acetate + NADH + H+
- MetaCyc RXN-10715: (indol-3-yl)acetaldehyde + NAD+ + H2O => (indol-3-yl)acetate + NADH + 2 H+
- Rhea 30867: indole-3-acetaldehyde + NAD(+) + H2O = (indol-3-yl)acetate + NADH + 2 H(+)
- SABIO-RK 2573: NAD+ + H2O + Indole-3-acetaldehyde = NADH + H+ + Indole-3-acetate
- ModelSEED rxn01937 (Indole-3-acetaldehyde:NAD+ oxidoreductase; R02678; aldehyde dehydrogenase (indole-3-acetaldehyde, NAD); indole acetaldehyde dehydrogenase): H2O + NAD + Indoleacetaldehyde = NADH + 2 H+ + Indoleacetate
- ModelSEED rxn30344 (aldehyde dehydrogenase (indole-3-acetaldehyde, NAD), mitochondrial; ALDD20xm; Indole-3-acetaldehyde:NAD+ oxidoreductase; aldehyde dehydrogenase (indole-3-acetaldehyde, NAD); indole acetaldehyde dehydrogenase): H2O + NAD + Indoleacetaldehyde = NADH + 2 H+ + Indoleacetate
- ModelSEED rxn31901 (Indole-3-acetaldehyde:NAD+ oxidoreductase; aldehyde dehydrogenase (indole-3-acetaldehyde, NAD); indole acetaldehyde dehydrogenase; rxn727_p): H2O + NAD + Indoleacetaldehyde = NADH + 2 H+ + Indoleacetate
- VMH ALDD20x: Water + Nicotinamide adenine dinucleotide + indol-3-ylacetaldehyde => 2 h + Nicotinamide adenine dinucleotide - reduced + indole-3-acetate
- VMH ALDD20xm: Water + Nicotinamide adenine dinucleotide + indol-3-ylacetaldehyde => 2 h + Nicotinamide adenine dinucleotide - reduced + indole-3-acetate
